L-leucine biosynthesis in Proteus mirabilis (strain HI4320)

Class: Amino-acid biosynthesis

Sub-pathway: L-leucine from 3-methyl-2-oxobutanoate
Step 1 of 4: 2-isopropylmalate synthase, gene leuA (PMI2084), UniProt B4F194, EC 2.3.3.13
  3-methyl-2-oxobutanoate + acetyl-CoA + H2O = (2S)-2-isopropylmalate + CoA + H(+) [RHEA:21524]
  Cofactors: Mn(2+)
  Location: Cytoplasm
  Evidence for the pathway: by sequence model
Step 2 of 4: 3-isopropylmalate dehydratase large subunit, gene leuC (PMI2086), UniProt B4F196, EC 4.2.1.33
  (2R,3S)-3-isopropylmalate = (2S)-2-isopropylmalate [RHEA:32287]
  Cofactors: [4Fe-4S] cluster
  Function: Catalyzes the isomerization between 2-isopropylmalate and 3-isopropylmalate, via the formation of 2-isopropylmaleate.
  Evidence for the pathway: by sequence model
Step 2 of 4: 3-isopropylmalate dehydratase small subunit, gene leuD (PMI2087), UniProt B4F197, EC 4.2.1.33
  (2R,3S)-3-isopropylmalate = (2S)-2-isopropylmalate [RHEA:32287]
  Evidence for the pathway: by sequence model
